EC 2.7.4.8: guanylate kinase (BRENDA) (part 1 of 3)
Synonyms: 5'-GMP kinase, apo-EcGMPK, ATP: GMP phosphotransferase, ATP:GMP phosphotransferase, BmGK, CASK polypeptide, Cavbeta1b, Cavbeta2a, deoxyguanylate kinase, DLG1/SAP97, ecGMPK, GK, GK3, GKc, GKpm, GMK, GMK3, GMP kinase, GMPK, guanosine monophosphate kinase, guanosine monophosphate kinase (EcGMPK), guanylate kinase, guanylate kinase (GK), guanylate monophosphate kinase, GUK, kinase, guanylate (phosphorylating), MAGUK, MAGUK PSD-95, MAGUKs, membrane associated guanylate kinase, membrane associated guanylate kinase protein, membrane-associated guanylate kinase, membrane-associated guanylate kinases, More, organellar GK, post-synaptic density-95 membrane associated guanylate kinase, postsynaptic density protein-95 SH3 GK, PSD-95 GK, PSD-95 MAGUK, PSD-95alpha, PSD-95beta, Staphylococcus aureus guanylate monophosphate kinase, voltage-gated calcium channel beta1b, voltage-gated calcium channel beta2a, YGK
KEGG pathways: Biosynthesis of secondary metabolites; Purine metabolism; Pyrimidine metabolism; Thiamine metabolism
MetaCyc pathways: CMP phosphorylation; UTP and CTP de novo biosynthesis; adenosine ribonucleotides de novo biosynthesis; dZTP biosynthesis; guanosine ribonucleotides de novo biosynthesis; ppGpp metabolism; purine deoxyribonucleosides salvage; pyrimidine deoxyribonucleotide phosphorylation; pyrimidine deoxyribonucleotides biosynthesis from CTP; pyrimidine deoxyribonucleotides de novo biosynthesis I; pyrimidine deoxyribonucleotides de novo biosynthesis II; pyrimidine deoxyribonucleotides de novo biosynthesis III; pyrimidine deoxyribonucleotides de novo biosynthesis IV; superpathway of pyrimidine deoxyribonucleotides de novo biosynthesis (E. coli); thiamine diphosphate biosynthesis I (E. coli); thiamine diphosphate biosynthesis II (Bacillus); thiamine diphosphate salvage I; thiamine diphosphate salvage II
BRENDA pathways: purine metabolism; pyrimidine metabolism; vitamin B1 metabolism

Hall, S.W.; Kühn, H. Purification and properties of guanylate kinase from bovine retinas and rod outer segments (1986), Eur. J. Biochem., 161, 551-556.
Organisms: Bos taurus
Natural substrates and products: ATP + GMP -> ADP + GDP (first step in 'cGMP-cycle' toward re-synthesis of cGMP)
Substrates and products: ATP + dGMP <=> ADP + dGDP (phosphorylation at 48% the rate of GMP); ATP + GDP -> ADP + GTP; ATP + GMP -> ADP + GDP (best substrates); ATP + GMP -> ADP + GDP (AMP is no acceptor substrate); ATP + GMP -> ADP + GDP (dAMP is no acceptor substrate); ATP + GMP -> ADP + GDP (no donor substrates are GTP, CTP, UTP); ATP + GMP -> ADP + GDP (CMP, UMP are no acceptor substrates); dATP + dGMP -> dADP + dGDP (phosphorylation at 22% the rate of ATP); dATP + GMP -> dADP + GDP (phosphorylation at 81% the rate of ATP)
Metals and ions: Ca2+ (no activator); Co2+ (can partially replace Mg2+); Mg2+; Mn2+ (requirement); Zn2+ (can partially replace Mg2+); Zn2+ (activation)
Inhibitors (-): Ca2+ (in the presence of Mg2+)
KM: 0.013 mM for GMP; 0.43 mM for ATP
kcat: 130 s-1 for GTP (calculated as GDP produced)
Specific activity: 323 µmol/min/mg (rod outer segment); 354 µmol/min/mg (retina)
Localisation: soluble
Source tissue: retina; retinal rod (outer segment)
Subunits: monomer (1 * 23000, SDS-PAGE)
Molecular weight: 20000 Da (gel filtration); 23000 Da (1 * 23000, SDS-PAGE)
Temperature optimum: 30 °C (assay at)

Griffith, T.J.; Helleiner, C.W. The partial purification of deoxynucleoside monophosphate kinases from L cells (1965), Biochim. Biophys. Acta, 108, 114-124.
Organisms: Mus musculus
Protein: mouse
Substrates and products: ATP + dGMP <=> ADP + dGDP; ATP + GMP -> ADP + GDP (specificity); ATP + GMP -> ADP + GDP (AMP is no acceptor substrate); ATP + GMP -> ADP + GDP (dAMP is no acceptor substrate)
Metals and ions: Ca2+ (10% as effective as Mg2+); Co2+ (less than 7% as effective as Mg2+); Fe2+ (activation, 90% as effective as Mg2+); Fe3+ (activation, less than 7% as effective as Mg2+); K+ (activation); K+ (activity of dGMP kinase progressively enhanced as the concentration of KCl is increased to 250 mM, GMP phosphorylation unaffected); K+ (dGMP, not GMP as substrate); Mg2+ (requirement); Mn2+ (requirement); Mn2+ (equally effective as Mg2+); Zn2+ (less than 7% as effective as Mg2+)
Activators (+): no activation by EDTA
Inhibitors (-): ATP; EDTA; p-hydroxymercuribenzoate (no effect at 0.25 mM, 30% activity at 2.5 mM)
KM: 0.072 mM for dGMP (pH 8.0, 37ºC); 0.26 mM for GMP (pH 8.0, 37ºC); 1 mM for ATP (pH 8.0, 37ºC, dGMP kinase activity)
Specific activity: 1.24 µmol/min/mg
Source tissue: fibroblast (strain L60TM, a subline of Earle's L-strain, i.e. L-cells)
pH optimum: 7-9 (equal activity in Tris-HCl buffer and 3,3-dimethylglutarate buffer); 8 (assay at)
Temperature optimum: 37 °C (assay at)
Thermal stability: 80 °C (incubation for 2 min, 5 min, 10 min or 20 min leads to 43%, 67%, 89% or 97% loss of activity, respectively, 30 min: inactivation)
Purification: partial by a method that includes DEAE-cellulose chromatography

Shimono, H.; Sugino, Y. Metabolism of deoxyribonucleotides. Purification and properties of deoxyguanosine monophosphokinase of calf thymus (1971), Eur. J. Biochem., 19, 256-263.
Organisms: Bos taurus, Rattus norvegicus
Protein: calf [Bos taurus]
Substrates and products: ATP + dGMP <=> ADP + dGDP [Rattus norvegicus, Bos taurus]; ATP + GMP -> ADP + GDP (specificity) [Rattus norvegicus, Bos taurus]; ATP + GMP <=> ADP + GDP (specificity) [Bos taurus]; ATP + GMP -> ADP + GDP (no donor substrates are ITP, dGTP, dCTP or dTTP) [Bos taurus]; ATP + GMP <=> ADP + GDP (no donor substrates are ITP, dGTP, dCTP or dTTP) [Bos taurus]; ATP + GMP -> ADP + GDP (dCMP is no acceptor substrate) [Rattus norvegicus, Bos taurus]; ATP + GMP <=> ADP + GDP (dCMP is no acceptor substrate) [Bos taurus]; ATP + GMP -> ADP + GDP (dTMP is no acceptor substrate) [Bos taurus]; ATP + GMP <=> ADP + GDP (dTMP is no acceptor substrate) [Bos taurus]; ATP + GMP -> ADP + GDP (AMP is no acceptor substrate) [Rattus norvegicus, Bos taurus]; ATP + GMP <=> ADP + GDP (AMP is no acceptor substrate) [Bos taurus]; ATP + GMP -> ADP + GDP (dAMP is no acceptor substrate) [Rattus norvegicus, Bos taurus]; ATP + GMP <=> ADP + GDP (dAMP is no acceptor substrate) [Bos taurus]; ATP + GMP -> ADP + GDP (no donor substrates are GTP, CTP, UTP) [Bos taurus]; ATP + GMP <=> ADP + GDP (no donor substrates are GTP, CTP, UTP) [Bos taurus]; ATP + GMP -> ADP + GDP (CMP, UMP are no acceptor substrates) [Rattus norvegicus, Bos taurus]; ATP + GMP <=> ADP + GDP (CMP, UMP are no acceptor substrates) [Bos taurus]; dATP + dGMP -> dADP + dGDP [Rattus norvegicus]; dATP + dGMP -> dADP + dGDP (as good as ATP) [Bos taurus]; dATP + GMP -> dADP + GDP [Rattus norvegicus]; dATP + GMP -> dADP + GDP (as good as ATP) [Bos taurus]
Metals and ions: Ca2+ (activation) [Rattus norvegicus, Bos taurus]; Co2+ [Rattus norvegicus, Bos taurus]; Fe2+ (no activator) [Bos taurus]; Fe3+ (no activator) [Bos taurus]; K+ (activation) [Rattus norvegicus, Bos taurus]; K+ (dGMP, not GMP as substrate) [Rattus norvegicus, Bos taurus]; Mg2+ (requirement) [Rattus norvegicus, Bos taurus]; Mn2+ (requirement) [Rattus norvegicus, Bos taurus]; GMP-kinase activity is less sensitive to metal ions than dGMP-kinase activity [Bos taurus]; Na+ (activation) [Bos taurus]; NH4+ (activation) [Rattus norvegicus, Bos taurus]; NH4+ (less effective than K+) [Rattus norvegicus, Bos taurus]; Ni2+ (activation) [Bos taurus]; Rb+ [Rattus norvegicus, Bos taurus]; Zn2+ [Rattus norvegicus, Bos taurus]
Inhibitors (-): dGMP (competitive inhibitor to GMP) [Bos taurus]; GMP (competitive inhibitor to dGMP) [Bos taurus]; Li+ [Bos taurus, Rattus norvegicus]
Ki: 0.064 mM for GMP (pH 7.5) [Bos taurus]; 0.57 mM for dGMP (pH 7.5) [Bos taurus]
KM: 0.08 mM for GMP [Bos taurus]; 0.4 mM for dGMP [Bos taurus]
Source tissue: bone marrow [Rattus norvegicus]; brain [Rattus norvegicus, Bos taurus]; kidney [Rattus norvegicus]; liver [Rattus norvegicus, Bos taurus]; thymus [Rattus norvegicus, Bos taurus]
pH optimum: 7-10 (dGMP-phosphorylation) [Bos taurus]; 7-10.9 (GMP-phosphorylation) [Bos taurus]
pH range: 5-10.9 (about half-maximal activity at pH 5 and maximal activity at pH 10.9, GMP-phosphorylation, calf thymus) [Bos taurus]; 5.7-10.9 (about half-maximal activity at pH 5.7 and 10.9, dGMP-phosphorylation, calf thymus) [Bos taurus]
Thermal stability: 100 °C (10 min, about 80% loss of activity, t1/2: 3 min (dGMP-phosphorylation), t1/2: 4 min (GMP-phosphorylation)) [Bos taurus]
Stability: dialysis against water, pH 6 with several changes of outer fluid inactivates, stable to dialysis for less than 36 h without changing the outer fluid [Bos taurus]; dilution inactivates calf thymus enzyme, KCl protects, not bovine serum albumin [Bos taurus]; KCl does not prevent heat inactivation [Bos taurus]
Storage: 4°C, calf thymus enzyme, stable in the absence of thiols [Bos taurus]; 4°C, diluted calf thymus enzyme solution, 0.002 mg/ml, inactivation within 10 days, KCl protects [Bos taurus]; 4°C, partially purified calf thymus enzyme preparation in the presence of 1 M KCl, 3 months [Bos taurus]
Purification: method that includes DEAE-cellulose, hydroxyapatite and Sephadex G-100 chromatography [Bos taurus]

Buccino, R.J.; Roth, J.S. Partial purification and properties of ATP:GMP phosphransferase from rat liver (1969), Arch. Biochem. Biophys., 132, 49-61.
Organisms: Rattus norvegicus
Protein: female Fischer or male Buffalo rats
Substrates and products: ATP + 6-thioguanosine 5'-monophosphate -> ADP + 8-thioguanosine 5'-diphosphate (not thiodeoxyguanosine derivative); ATP + 8-azaguanosine 5'-monophosphate -> ADP + 8-azaguanosine 5'-diphosphate; ATP + 8-bromoguanosine 5'-monophosphate -> ADP + 8-bromoguanosine 5'-diphosphate (poor substrate); ATP + dGMP <=> ADP + dGDP; ATP + GMP -> ADP + GDP (specificity); ATP + GMP -> ADP + GDP (deoxyguanosine, guanosine are no acceptor substrates); ATP + GMP -> ADP + GDP (TMP is not an acceptor substrate); ATP + GMP -> ADP + GDP (dCMP is no acceptor substrate); ATP + GMP -> ADP + GDP (IMP is no acceptor substrate); ATP + GMP -> ADP + GDP (XMP is no acceptor substrate); ATP + GMP -> ADP + GDP (AMP is no acceptor substrate); ATP + GMP -> ADP + GDP (dAMP is no acceptor substrate); ATP + GMP -> ADP + GDP (CMP, UMP are no acceptor substrates); dATP + dGMP -> dADP + dGDP; dATP + GMP -> dADP + GDP
Metals and ions: Ca2+ (activation); K+ (activation); K+ (dGMP, not GMP as substrate); Mg2+ (requirement); Mg2+ (active substrate: MgATP2-); Na+ (no activator); NH4+ (activation); NH4+ (less effective than K+); Rb+ (activation, less effective than K+); Zn2+ (activation)
Activators (+): no activation by 1,4-dithiothreitol or 2-mercaptoethanol
Inhibitors (-): 5,5'-dithiobis(2-nitrobenzoate); 6-Thioguanosine 5'-phosphate (dGMP-phosphorylation; not thiodeoxyguanosine derivative); 8-azaguanosine 5'-monophosphate ((d)GMP-phosphorylation); 8-bromoguanosine 5'-monophosphate ((d)GMP-phosphorylation); Cs+ (strong); indol-3-acetic acid (GMP + ATP protect); Li+ (strong); GMP-phosphorylation is less sensitive to metal ions than dGMP-phosphorylation; minimal inactivation by iodoacetate and iodoacetamide not affected by the presence or absence of KCl; no inhibition by 2-mercaptoethanol, 1,4-dithiothreitol; N-ethylmaleimide; p-hydroxymercuribenzoate
Specific activity: 3.2 µmol/min/mg
Source tissue: hepatoma cell (Morris 7793 or Dunning); liver
Molecular weight: 20500 Da (gel filtration)
Temperature optimum: 37 °C (assay at)
Stability: 2-mercaptoethanol does not stabilize; freeze-thawing rapidly inactivates
Storage: -15°C, more than 6 months; 0-4°C, 6-10 weeks
Purification: partial by a method that includes DEAE-cellulose, hydroxyapatite and Sephadex G-200 chromatography

Oeschger, M. Guanylate kinase from Escherichia coli B (1978), Methods Enzymol., 51, 473-482.
Organisms: Escherichia coli, Escherichia coli B / ATCC 11303
Substrates and products: ATP + dGMP <=> ADP + dGDP [Escherichia coli, Escherichia coli B / ATCC 11303]; ATP + GMP -> ADP + GDP (specificity) [Escherichia coli, Escherichia coli B / ATCC 11303]; dATP + dGMP -> dADP + dGDP [Escherichia coli, Escherichia coli B / ATCC 11303]; dATP + GMP -> dADP + GDP [Escherichia coli, Escherichia coli B / ATCC 11303]
Metals and ions: Co2+ (activation) [Escherichia coli]; K+ (activation) [Escherichia coli]; Mg2+ [Escherichia coli]; Mn2+ (requirement) [Escherichia coli]; Mn2+ (equally effective as Mg2+) [Escherichia coli]; Mn2+ (60% as effective as Mg2+) [Escherichia coli]; NH4+ (activation) [Escherichia coli]
KM: 0.3 mM for dGMP (pH 8.0, 37ºC, NH4+ as activator ion) [Escherichia coli]; 0.75 mM for Mn2+ [Escherichia coli]; 1 mM for Mg2+ [Escherichia coli]; 1.25 mM for Co2+ [Escherichia coli]; 10.8-347 mM for K+ [Escherichia coli]; 39 mM for NH4+ [Escherichia coli]
Specific activity: 187 µmol/min/mg [Escherichia coli]
Molecular weight: 88000 Da (equilibrium centrifugation) [Escherichia coli]
pH optimum: 7.3-8.2 (Tris-chloride buffer) [Escherichia coli]
pH range: 6.5-9 (70% of maximal activity at pH 6.5 and 9) [Escherichia coli]
Temperature optimum: 37 °C (assay at) [Escherichia coli]
Stability: unstable in dilute solutions, below 0.005 mg/ml, bovine serum albumin or other suitable proteins protect, highly purified enzyme is stabilized by the presence of lactic dehydrogenase and pyruvate kinase [Escherichia coli]
Storage: -20°C, stable at all stages of purification [Escherichia coli]
Purification: method that includes Sephadex and two DEAE-cellulose chromatography [Escherichia coli]

Agarwal, K.C.; Miech, R.P.; Parks, R.E. Guanylate kinases from human erythrocytes, hog brain, and rat liver (1978), Methods Enzymol., 51, 483-490.
Organisms: Homo sapiens, Rattus norvegicus, Sus scrofa
Substrates and products: ATP + 6-thioguanosine 5'-monophosphate -> ADP + 8-thioguanosine 5'-diphosphate [Homo sapiens, Rattus norvegicus, Sus scrofa]; ATP + 8-azaguanosine 5'-monophosphate -> ADP + 8-azaguanosine 5'-diphosphate [Homo sapiens, Rattus norvegicus, Sus scrofa]; ATP + dGMP <=> ADP + dGDP [Homo sapiens, Rattus norvegicus, Sus scrofa]; ATP + GMP -> ADP + GDP (specificity) [Homo sapiens, Rattus norvegicus, Sus scrofa]; ATP + GMP -> ADP + GDP (nucleoside monophosphate binding site is highly specific for guanine moiety) [Homo sapiens, Rattus norvegicus, Sus scrofa]; ATP + GMP -> ADP + GDP (deoxyguanosine, guanosine are no acceptor substrates) [Homo sapiens, Rattus norvegicus, Sus scrofa]; ATP + GMP -> ADP + GDP (6-thio-IMP is no acceptor substrate) [Homo sapiens, Rattus norvegicus, Sus scrofa]; ATP + GMP -> ADP + GDP (XMP is no acceptor substrate) [Homo sapiens, Rattus norvegicus, Sus scrofa]; ATP + GMP -> ADP + GDP (AMP is no acceptor substrate) [Homo sapiens, Rattus norvegicus, Sus scrofa]; ATP + GMP -> ADP + GDP (CMP, UMP are no acceptor substrates) [Homo sapiens, Rattus norvegicus, Sus scrofa]; ATP + IMP -> ADP + IDP (very poor substrate) [Homo sapiens]; dATP + dGMP -> dADP + dGDP [Homo sapiens, Rattus norvegicus, Sus scrofa]; dATP + GMP -> dADP + GDP [Homo sapiens, Rattus norvegicus, Sus scrofa]
Metals and ions: Ca2+ (no activator) [Homo sapiens, Rattus norvegicus, Sus scrofa]; K+ (activation) [Homo sapiens, Rattus norvegicus, Sus scrofa]; Li+ (partial activity) [Sus scrofa]; Mg2+ [Homo sapiens, Rattus norvegicus, Sus scrofa]; Mn2+ (requirement) [Homo sapiens, Rattus norvegicus, Sus scrofa]; no activation by Sr2+ or Cs2+ [Sus scrofa]; Na+ (activation) [Sus scrofa]; NH4+ (activation) [Homo sapiens, Rattus norvegicus, Sus scrofa]
Inhibitors (-): 5,5'-dithiobis(2-nitrobenzoate) [Homo sapiens, Rattus norvegicus]; no inhibition by 2-mercaptoethanol, 1,4-dithiothreitol; no inhibition by guanosine, AMP, CMP, UMP, XMP, 6-thioinosine 5'-phosphate [Homo sapiens, Rattus norvegicus, Sus scrofa]; N-ethylmaleimide [Homo sapiens, Rattus norvegicus]; p-chloromercuribenzoic acid (1,4-dithiothreitol reverses) [Homo sapiens, Rattus norvegicus, Sus scrofa]; p-hydroxymercuribenzoate [Homo sapiens, Rattus norvegicus]
KM: 0.006 mM for GMP (pH 7.5, 30ºC) [Sus scrofa]; 0.01 mM for GMP (pH 7.5, 30ºC) [Rattus norvegicus]; 0.01 mM for dGMP (pH 7.5, 30ºC) [Rattus norvegicus, Sus scrofa]; 0.013 mM for 8-azaguanosine 5'-monophosphate (pH 7.5, 30ºC) [Sus scrofa]; 0.018 mM for GMP (pH 7.5, 30ºC) [Homo sapiens]; 0.028 mM for dGMP (pH 7.5, 30ºC) [Rattus norvegicus]; 0.07 mM for 8-azaguanosine 5'-monophosphate (pH 7.5, 30ºC) [Rattus norvegicus]; 0.074 mM for dGMP (pH 7.5, 30ºC) [Homo sapiens]; 0.091 mM for 8-azaguanosine 5'-monophosphate (pH 7.5, 30ºC) [Homo sapiens]; 0.12 mM for ATP (pH 7.5, 30ºC) [Sus scrofa]; 0.18 mM for ATP (pH 7.5, 30ºC) [Rattus norvegicus]; 0.19 mM for ATP (pH 7.5, 30ºC) [Homo sapiens]; 2.1 mM for 6-thioguanosine 5'-monophosphate (pH 7.5, 30ºC) [Homo sapiens]
Specific activity: 28 µmol/min/mg [Sus scrofa]
Source tissue: brain [Rattus norvegicus, Sus scrofa]; erythrocyte [Homo sapiens]; liver [Rattus norvegicus]
Temperature optimum: 30 °C (assay at) [Homo sapiens, Rattus norvegicus, Sus scrofa]
pI: 4.7-4.8 (3 isoelectric variants, predominant form: pI 4.9, agarose gel electrophoresis and isoelectric focusing) [Rattus norvegicus]; 4.9 (4 isoelectric variants, agarose gel electrophoresis and isoelectric focusing) [Homo sapiens]
pH stability: 5.5-8.5 (at least 15 min stable at 30°C) [Sus scrofa]
Thermal stability: 30 °C (at least 15 min stable from pH 5.5-8.5) [Sus scrofa]; 50 °C (10 min, inactivation) [Homo sapiens]
Storage: 0°C, below, in 70% saturated ammonium sulfate, several years [Homo sapiens, Rattus norvegicus, Sus scrofa]
Purification: method that includes DEAE-cellulose and Sephadex-75 chromatography [Rattus norvegicus, Sus scrofa]; method that includes DEAE-cellulose, Sephadex-75 chromatography and isoelectric focusing [Homo sapiens]

Moriguchi, M.; Kohno, H.; Kamei, M.; Tochikura, T. Purification and properties of guanylate kinase from bakers yeast (1981), Biochim. Biophys. Acta, 662, 165-167.
Organisms: Saccharomyces cerevisiae
Protein: baker's yeast
Substrates and products: ATP + GMP -> ADP + GDP (best substrates); ATP + GMP -> ADP + GDP (IMP is no acceptor substrate); ATP + GMP -> ADP + GDP (XMP is no acceptor substrate); ATP + GMP -> ADP + GDP (AMP is no acceptor substrate); ATP + GMP -> ADP + GDP (CMP, UMP are no acceptor substrates)
Metals and ions: Co2+ (can partially replace Mg2+); Mg2+; Mn2+ (requirement)
KM: 0.048 mM for GMP; 0.5 mM for ATP
Specific activity: 10.6 µmol/min/mg
Molecular weight: 25000 Da (gel filtration)
pH optimum: 7.5
pH range: 5.2-7.5 (about half-maximal activity at pH 5.2 and 7.5)
Temperature optimum: 25 °C (assay at)
pH stability: 4-9 (4°C, inactivation within 48 h outside this range); 7.5 (most stable at)
Thermal stability: 45 °C (t1/2: 10 min); 60 °C (10 min, 90% loss of activity)
Stability: 20% glycerol stabilizes: 90% original activity retained
Storage: 4°C, at pH-values below 4 or above 9, inactivation within 48 h; 4°C, in 20% glycerol, at least 1 month; glycerol, 20%, stabilizes labile enzyme during storage
Purification: method that includes DEAE-cellulose, hydroxyapatite and Sephadex-75 chromatography

Berger, A.; Schiltz, E.; Schultz, G.E. Guanylate kinase from Saccharomyces cerevisiae. Isolation and characterization, crystallization and preliminary X-ray analysis, amino acid sequence and comparison with adenylate kinases (1989), Eur. J. Biochem., 184, 433-443.
Organisms: Saccharomyces cerevisiae
Substrates and products: ATP + dGMP <=> ADP + dGDP; ATP + GMP -> ADP + GDP (best substrates); ATP + GMP -> ADP + GDP (AMP is no acceptor substrate); dATP + dGMP -> dADP + dGDP; dATP + GMP -> dADP + GDP
Metals and ions: Mg2+
Specific activity: 571 µmol/min/mg
Subunits: monomer (1 * 20548, calculated from amino acid sequence)
Molecular weight: 20000 Da (gel filtration); 20548 Da (1 * 20548, calculated from amino acid sequence)
pH optimum: 7.7
pH range: 6.8-8.6 (about 80% of maximal activity at pH 6.8 and 8.6, about 95% of maximal activity at pH 7.3 and 8)
Temperature optimum: 25 °C (assay at)
pI: 5.8 (pH 7.7, 25ºC)
Storage: -30°C, in N-ethylmorpholine-HCl buffer, pH 7.5, several years; 4°C, in N-ethylmorpholine-HCl buffer, pH 7.5, several years
Crystal structure: octahedral bipyramids, preliminary X-ray analysis
Purification: method that includes DEAE-Sephacel, Cibacron-blue Sepharose and two Sephadex-75 chromatography

Stehle, T.; Schultz, G.E. Temperature-dependent space-group transitions in crystals of guanylate kinase from yeast (1992), Acta Crystallogr. Sect. B Struct. Sci., B48, 546-548.
Organisms: Saccharomyces cerevisiae
Substrates and products: dATP + dGMP -> dADP + dGDP
Crystal structure: temperature-dependent space-group transitions between orthorhombic and tetragonal forms

Stehle, T.; Schultz, G.E. Three-dimensional structure of the complex of guanylate kinase from yeast with its substrate GMP (1990), J. Mol. Biol., 211, 249-254.
Organisms: Saccharomyces cerevisiae
Substrates and products: dATP + dGMP -> dADP + dGDP
Crystal structure: crystal structure of a complex with GMP

Le Floc'h, F.; Lafleuriel, J. Purification and properties of guanylate kinase of mitochondrias from tubers of Jerusalem artichoke (1990), Plant Physiol. Biochem., 28, 191-201.
Organisms: Helianthus tuberosus
Protein: Jerusalem artichoke
Substrates and products: ATP + GMP -> ADP + GDP; dATP + dGMP -> dADP + dGDP; GMP + MgATP2- -> MgADP- + GDP
Metals and ions: Co2+ (can partially replace Mg2+); Fe2+ (activation, 90% as effective as Mg2+); Mg2+ (requirement); Mg2+ (active substrate: MgATP2-); Mn2+ (requirement)
Inhibitors (-): ATP (free form, substrate inhibition, competitive toward MgATP2-); GDP (GMP-phosphorylation); GTP (GMP-phosphorylation); K+ (weak); guanylic nucleotides strongly inhibit, compete with GMP; phosphate (weak)
KM: 0.016 mM for GMP; 0.42 mM for MgATP2-
Localisation: mitochondrion
Source tissue: tuber
Molecular weight: 72000 Da (gel filtration)
pH optimum: 7-8
Storage: -25°C, stable
Purification: method that includes DEAE-Sephacel and Blue Sepharose CL 6B chromatography

Agarwal, K.C.; Parks, R.E. Inhibition of rat hepatic guanylate kinase by 6-thioguanosine-5-phosphate and 6-selenoguanosine-5-phosphate (1975), Biochem. Pharmacol., 24, 791-795.
Organisms: Rattus norvegicus
Substrates and products: ATP + 8-azaguanosine 5'-monophosphate -> ADP + 8-azaguanosine 5'-diphosphate; ATP + dGMP <=> ADP + dGDP; dATP + dGMP -> dADP + dGDP; dATP + GMP -> dADP + GDP
Inhibitors (-): 6-Selenoguanosine 5'-phosphate (GMP-phosphorylation, pI 4.9-isozyme, competitive with respect to GMP); 6-Thioguanosine 5'-phosphate (GMP-phosphorylation, pI 4.9-isozyme, competitive with respect to GMP)
Source tissue: liver
pI: 4.7-4.8 (3 isoelectric variants)
Purification: partial

Stehle, T.; Schultz, G.E. Refined structure of the complex between guanylate kinase and its substrate GMP at 2.0 A resolution (1992), J. Mol. Biol., 224, 1127-1141.
Organisms: Saccharomyces cerevisiae
Substrates and products: ATP + dGMP <=> ADP + dGDP; ATP + GMP -> ADP + GDP (two specific binding sites: ATP- and GMP-binding site)
Crystal structure: crystal structure of a complex with GMP

Navé, J.F.; Eschbach, A.; Halazy, S. 9-(Phosphonoalkyl)guanine derivatives as substrates or inhibitors of guanylate kinase (1992), Arch. Biochem. Biophys., 295, 253-257.
Organisms: Sus scrofa
Protein: pig
Natural substrates and products: ATP + GMP <=> ADP + GDP (key enzyme of biosynthetic pathway of GTP or dGTP)
Substrates and products: ATP + 9-(1,3-dihydroxy-2-propoxymethyl)guanine 5'-monophosphate -> ADP + 9-(1,3-dihydroxy-2-propoxymethyl)guanine 5'-diphosphate (no substrate: 9-(5,5-difluoro-5-phosphonopentyl)guanine 5'-monophosphate); ATP + 9-(2-hydroxyethoxymethyl)guanine 5'-monophosphate -> ADP + 9-(2-hydroxyethoxymethyl)guanine 5'-diphosphate (i.e. acyclovir 5'-monophosphate); ATP + 9-(5-phosphonopentyl)guanine -> ? (9-(5,5'-difluoro-5-phosphonopenthyl)guanine is not a substrate); ATP + dGMP <=> ADP + dGDP; ATP + GMP -> ADP + GDP
Metals and ions: Mg2+
Inhibitors (-): 9-(6,6-difluoro-6-phosphonohexyl)guanine (competitive with respect to GMP, non-competitive with respect to ATP); 9-(6-phosphonohexyl)guanine (competitive with respect to GMP, non-competitive with respect to ATP); no inhibition by 9-(5-phosphonopentyl)guanine (i.e. isosteric analogue of acyclovir 5'-monophosphate)
Ki: 0.11 mM for 9-(6-phosphonohexyl)guanine (pH 7.5, 30ºC); 0.14 mM for 9-(6,6-difluoro-6-phosphonohexyl)guanine (pH 7.5, 30ºC, higher affinity than 9-(6-phosphonohexyl)guanine for guanylate kinases al pH values below 7.5)
KM: 0.032 mM for GMP (pH 7.5, 30ºC); 0.083 mM for dGMP (pH 7.5, 30ºC); 0.25 mM for 9-(5-phosphonopentyl)guanine (pH 7.5, 30ºC)
Source tissue: brain
pH optimum: 7.5 (assay at)
Temperature optimum: 30 °C (assay at)

Boehme, R.E. Phosphorylation of the antiviral precursor 9-(1,3-dihydroxy-2-propoxymethyl)guanine monophosphate by guanylate kinase isozymes (1984), J. Biol. Chem., 259, 12346-12349.
Organisms: Homo sapiens
Substrates and products: ATP + dGMP <=> ADP + dGDP; ATP + GMP -> ADP + GDP
Metals and ions: Mg2+
Inhibitors (-): 9-(1,3-dihydroxy-2-propylmethyl)guanine 5'-monophosphate; 9-(2-hydroxyethoxymethyl)guanine 5'-monophosphate
Ki: 0.043 mM for 9-(1,3-dihydroxy-2-propylmethyl)guanine 5'-monophosphate (pH 7.5, isoenzyme 4); 0.052 mM for 9-(1,3-dihydroxy-2-propylmethyl)guanine 5'-monophosphate (pH 7.5, isoenzyme 4); 0.06 mM for 9-(1,3-dihydroxy-2-propylmethyl)guanine 5'-monophosphate (pH 7.5, isoenzyme 1); 0.067 mM for 9-(1,3-dihydroxy-2-propylmethyl)guanine 5'-monophosphate (pH 7.5, isoenzyme 2); 0.45 mM for 9-(2-hydroxyethoxymethyl)guanine 5'-monophosphate (pH 7.5, isoenzyme 4); 0.65 mM for 9-(2-hydroxyethoxymethyl)guanine 5'-monophosphate (pH 7.5, isoenzyme 2); 0.67 mM for 9-(2-hydroxyethoxymethyl)guanine 5'-monophosphate (pH 7.5, isoenzyme 3); 0.84 mM for 9-(2-hydroxyethoxymethyl)guanine 5'-monophosphate (pH 7.5, isoenzyme 1)
KM: kinetic parameters of several substrates for 4 isoenzymes
Source tissue: erythrocyte
Stability: bovine serum albumin stabilizes during purification
Purification: 4 isoenzymes purified by a method that includes GMP agarose chromatography and isoelectric focusing

Hiraga, S.; Sugino, Y. Nucleoside monophosphokinases of Escherichia coli infected and uninfected with an RNA phage (1966), Biochim. Biophys. Acta, 114, 416-418.
Organisms: Escherichia coli, Escherichia coli JE24F+
Protein: derived from W3110, uninfected or infected with RNA-phage MS2 [Escherichia coli, Escherichia coli JE24F+]
Substrates and products: ATP + dGMP <=> ADP + dGDP [Escherichia coli, Escherichia coli JE24F+]; ATP + GMP -> ADP + GDP [Escherichia coli, Escherichia coli JE24F+]
Localisation: soluble [Escherichia coli]
Storage: -10°C, more than a month [Escherichia coli]
Purification: partial [Escherichia coli]

Brady, W.A.; Kokoris, M.S.; Fitzgibbon, M.; Black, M.E. Cloning, characterization, and modeling of mouse and human guanylate kinases (1996), J. Biol. Chem., 271, 16734-16740.
Organisms: Homo sapiens, Mus musculus
Protein: Guk1 (Q64520) [Mus musculus]
KM: 0.025 mM for GMP (pH 8.0, 37ΒΊC) [Mus musculus]
Molecular weight: 21700 Da (deduced from the amino acid composition) [Homo sapiens]; 21900 Da (deduced from the amino acid composition) [Mus musculus]
Cloning: expressed in Escherichia coli [Homo sapiens, Mus musculus]
Purification: method [Homo sapiens, Mus musculus]

Li, Y.; Zhang, Y.; Yan, H. Kinetic and thermodynamic characterizations of yeast guanylate kinase (1996), J. Biol. Chem., 271, 28038-28044.
Organisms: Saccharomyces cerevisiae
Substrates and products: ATP + GMP -> ADP + GDP; ATP + GMP <=> ADP + GDP; GMP + MgATP2- -> MgADP- + GDP
Metals and ions: Mg2+
Inhibitors (-): GDP; GMP (non competitive with respect to MgATP2- because of the formation of an abortive complex guanylate kinase-MgATP2-GMP); MgADP-; MgATP2-
Ki: 0.035 mM for GMP (pH 7.5, 25ºC); 0.037 mM for MgADP- (pH 7.5, 25ºC); 0.08 mM for MgATP2- (pH 7.5, 25ºC); 0.215 mM for GDP (pH 7.5, 25ºC)
KM: 0.017 mM for MgADP- (pH 7.5, 25ºC); 0.091 mM for GMP (pH 7.5, 25ºC); 0.097 mM for GDP (pH 7.5, 25ºC); 0.2 mM for MgATP2- (pH 7.5, 25ºC); 0.23 mM for MgATP2- (pH 7.5, 25ºC, S80A mutant); 0.38 mM for dGMP (pH 7.5, 25ºC); 0.5 mM for GMP (pH 7.5, 25ºC, S80A mutant)
kcat: 51 s-1 for dGMP (pH 7.5, 25ºC); 90 s-1 for ATP (pH 7.7, 25ºC, reverse reaction); 394 s-1 for GMP (pH 7.7, 25ºC, forward reaction)
Variants: S80A (sluggish enzyme)
Cloning: expressed in Escherichia coli

Zhang, Y.; Li, Y.; Wu, Y.; Yan, H. Structural and functional roles of tyrosine 78 of yeast guanylate kinase (1997), J. Biol. Chem., 272, 19343-19350.
Organisms: Saccharomyces cerevisiae
Substrates and products: GMP + MgATP2- -> MgADP- + GDP
Inhibitors (-): GMP; MgATP2-
Ki: 0.035 mM for GMP (pH 7.7, 25ºC); 0.08 mM for MgATP2- (pH 7.7, 25ºC); 0.16 mM for MgATP2- (pH 7.7, 25ºC, Y78F mutant); 0.63 mM for GMP (pH 7.7, 25ºC, Y78F mutant)
KM: 0.091 mM for GMP (pH 7.7, 25ºC); 0.2 mM for MgATP2- (pH 7.7, 25ºC); 0.45 mM for MgATP2- (pH 7.7, 25ºC, Y78F mutant); 1.8 mM for GMP (pH 7.7, 25ºC, Y78F mutant)
Variants: Y78F (affinity for MgATP2- similar to wild type but affinity for GMP decreases by a factor of 12)

Prinz, H.; Lavie, A.; Scheidig, A.J.; Spangenberg, O.; Konrad, M. Binding of nucleotides to guanylate kinase, p21(ras), and nucleoside-diphosphate kinase studied by nano-electrospray mass spectrometry (1999), J. Biol. Chem., 274, 35337-35342.
Organisms: Homo sapiens
Protein: GUK1 (Q16774)
Substrates and products: ATP + GDP -> ADP + GTP; GDP + GDP -> GTP + GMP; GTP + GDP -> GMP + guanosine 5'-tetraphosphate
Molecular weight: 22010 Da (deduced from the amino acid composition and detected by mass spectrometry, adducts with sulfate and not phosphate are detected in mass spectrometry)
Cloning: expressed in Escherichia coli

Miller, W.H.; Beauchamp, L.M.; Meade, E.; Reardon, J.E.; Biron, K.K.; Smith, A.A.; Goss, C.A.; Miller, R.L. Phosphorylation of ganciclovir phosphonate by cellular GMP kinase determines the stereoselectivity of anti-human cytomegalovirus activity (2000), Nucleosides Nucleotides Nucleic Acids, 19, 341-356.
Organisms: Homo sapiens, Sus scrofa
Substrates and products: ATP + (R)-3-((2-amino-1,6-dihydro-6-oxo-9H-purin-9-yl)methoxy)-4-hydroxybutylphosphonic acid -> (R)-ganciclovir phosphonate monophosphate (i.e. R-ganciclovir phosphonate, (S) enantiomer 100fold less efficient, used for racemic resolution) [Homo sapiens, Sus scrofa]; ATP + (R)-ganciclovir phosphonate -> ? [Homo sapiens]; ATP + ganciclovir monophosphate -> ? [Homo sapiens]
KM: 0.026 mM for GMP (pH 7.5, 37ºC) [Homo sapiens]; 0.03 mM for dGMP (pH 7.5, 37ºC) [Homo sapiens]; 0.047 mM for ganciclovir monophosphate (pH 7.5, 37ºC) [Homo sapiens]; 0.052 mM for (R)-ganciclovir phosphonate (pH 7.5, 37ºC) [Homo sapiens]
Source tissue: brain [Sus scrofa]; erythrocyte [Homo sapiens]

Blaszczyk, J.; Li, Y.; Yan, H.; Ji, X. Crystal structure of unligated guanylate kinase from yeast reveals GMP-induced conformational changes (2001), J. Mol. Biol., 307, 247-257.
Organisms: Saccharomyces cerevisiae
Protein: GUK1 (P15454) (GUK1 (P15454): RCSB Protein Data Bank: 1EX6, enzyme with a non-acetylated N terminus in its unligated form; GUK1 (P15454): RCSB Protein Data Bank: 1EX7, enzyme with a non-acetylated N terminus in a complex with GMP)
Substrates and products: ATP + GMP -> ADP + GDP (GMP binding induces conformational changes in non-acetylated N-terminus mutants)
Crystal structure: crystal structure of the enzyme with a non-acetylated N terminus in its unligated form as well as in complex with GMP

Stolworthy, T.S.; Black, M.E. The mouse guanylate kinase double mutant E72Q/D103N is a functional adenylate kinase (2001), Protein Eng., 14, 903-909.
Organisms: Mus musculus
Substrates and products: ATP + dGMP -> ADP + dGDP; ATP + GMP -> ADP + GDP
Specific activity: 0.0012 µmol/min/mg (E72Q mutant); 0.0032 µmol/min/mg (D103N mutant, adenylate kinase activity); 0.0057 µmol/min/mg (E72Q mutant, adenylate kinase activity); 0.024 µmol/min/mg (E72Q/D103N mutant); 0.088 µmol/min/mg (D103N mutant); 0.44 µmol/min/mg
Variants: D103N (active); E72Q (no guanylate or adenylate kinase activity); E72Q/D103D (no active)
Cloning: expressed in Escherichia coli